# gamma-aminobutyric acid receptor subunit pi
KEGG ortholog K05189
Symbol: GABRP

Pathways
* Neuroactive ligand-receptor interaction (map04080)
* Neuroactive ligand signaling (map04082)
* Cadherin signaling (map04519)
* Retrograde endocannabinoid signaling (map04723)
* GABAergic synapse (map04727)
* map04900 (map04900)
* Morphine addiction (map05032)
* Nicotine addiction (map05033)

Functional classification
* KEGG Orthology (KO) > Brite Hierarchies > Protein families: signaling and cellular processes > Ion channels
* Ion channels > Ligand-gated channels > GABA-A

Genes in model organisms
* Homo sapiens (human): GABRP
* Mus musculus (house mouse): Gabrp
* Rattus norvegicus (rat): Gabrp
* Danio rerio (zebrafish): gabrz, gabrzb, gabrp

Cross-references
* GO: 0004890
* TC: 1.A.9.5

References
* Hedblom E and Kirkness EF. A novel class of GABAA receptor subunit in tissues of the reproductive system. J Biol Chem 272:15346-50 (1997) PMID:9182563
